Automatic matches of the figure's words to Homo sapiens gene names (unchecked): KEAP1, AHR, PAH, ARNT
Automatic matches of the figure's words to Mus musculus gene names (unchecked): Keap1, Ahr, Pah, Arnt, 106821731

Caption: Activation of Nrf2 and AhR signaling pathways. Inorganic components of PM, such as metals, cross the cell membrane by facilitated diffusion/membrane transport proteins, where they then induce oxidative stress. Organic components such as PAHs are able to span the cells’ membrane due to their lipophilic characteristics and can also act as AhR ligands. Nrf2 is bound to KEAP-1 in the cytosol; a change in redox homeostasis leads to conformational changes, leading to translocation of Nrf2 to the nucleus. Activation of the Nrf2 pathway is mediated by the ARE enhancer sequence in target genes. AhR can be directly activated by PAHs or naturally occurring compounds and endogenous ligands, which bind to AhR and facilitate AhR translocation to the nucleus, where it binds to XRE and activates phase I/II enzyme genes. Activation of the AhR leads to oxidative stress due to metabolism of the ligand and induction of CYP enzymes.
Paper: Particulate Matter Toxicity Is Nrf2 and Mitochondria Dependent: The Roles of Metals and Polycyclic Aromatic Hydrocarbons. Michal Pardo, et al. Chem Res Toxicol. 2020 May 18;33(5):1110-1120. PMC7304922, F1
Pathway figure: Activation of Nrf2 and AhR signaling pathways
